Organism: Janibacter sp. HTCC2649
Source: RegPrecise 3
Regulator type: Transcription factor
Size: 1 genes in 1 operons
Method: comparative genomics reconstruction; positions are relative to the first gene's start codon

Regulated operons:
- COG2364. Site: GAGGCCACTGT-(4)-CAAGTGGCCAT-(7)-AGGGCCACTTG at -43 (score 12.8). Genes: COG2364 (JNB_06009): predicted membrane protein.

Regulon: PdxR3 regulon
Biological process: Pyridoxine/pyridoxal homeostasis
Regulator family: GntR/MocR
Regulator locus tag: JNB_06014
Regulog: PdxR3 - Micrococcineae
